Organism: Staphylococcaceae
Source: RegPrecise 3
Regulator type: RNA regulatory element
Genomes: Staphylococcus aureus subsp. aureus N315 (2 genes); Staphylococcus epidermidis ATCC 12228 (2 genes); Staphylococcus haemolyticus JCSC1435 (2 genes); Staphylococcus saprophyticus subsp. saprophyticus ATCC 15305 (2 genes); Staphylococcus carnosus subsp. carnosus TM300 (2 genes); Macrococcus caseolyticus JCSC5402 (2 genes); Staphylococcus capitis SK14 (2 genes)

Regulated gene orthologs, most conserved first:
- hisS (Histidyl-tRNA synthetase (EC 6.1.1.21)): 7 of 7 genomes (SA1457, SE1312, SH1290, SSP1128, Sca_1242, MCCL_1268, STACA0001_2389)
- aspS (Aspartyl-tRNA synthetase (EC 6.1.1.12)): 7 of 7 genomes (SA1456, SE1311, SH1291, SSP1129, Sca_1241, MCCL_1267, STACA0001_2390)

Regulog: T-box(Asn) - Staphylococcaceae
Biological process: Amino acid metabolism
Effector: Asn-tRNA
Regulator family: RF00230
